Pathway figure: Metabolic pathway of capecitabine
Paper: First Analysis of Same-day Pegfilgrastim Use with Concurrent Capecitabine-based Regimens in Patients with Gastrointestinal Malignancies. Muhammad Wasif Saif, et al. Cancer Med J. ;4(Suppl 3):1-6. PMC7903891, F1
Candidate Homo sapiens genes, from OCR of the figure and alias matching: CDA, DPYD

Caption: Metabolic pathway of capecitabine [].
